AMP biosynthesis via salvage pathway in Christiangramia forsetii (strain DSM 17595 / CGMCC 1.15422 / KT0803) (Gramella forsetii)

Class: Purine metabolism

Sub-pathway: AMP from adenine
Step 1 of 1: Adenine phosphoribosyltransferase, gene apt (GFO_0464), UniProt A0LYK2, EC 2.4.2.7
  AMP + diphosphate = 5-phospho-alpha-D-ribose 1-diphosphate + adenine [RHEA:16609]
  Location: Cytoplasm
  Evidence for the pathway: by sequence model
